Automatic matches of the figure's words to Homo sapiens gene names (unchecked): HGF, GRB2, GAB1, STAT3, SRC, MTOR, BAD, MDM2

Caption: Activation of MET pathway: pleiotropic effects on cancers through activation of a number of signaling pathways.
Paper: Revisiting MET: Clinical Characteristics and Treatment Outcomes of Patients with Locally Advanced or Metastatic, MET‐Amplified Esophagogastric Cancers. Surendra Pal Chaudhary, et al. Oncologist. 2020 Nov;25(11):e1691-e1700. PMC7648344, F1
Pathway figure: Activation of MET pathway: pleiotropic effects on cancers through activation of a number of signaling pathways
